BioModels BIOMD0000000581: DallePezze2012 - TSC-independent mTORC2 regulation

Organism: Mus musculus; Homo sapiens
Publication: PMID 22457331
Annotated as: GO:0032869

DallePezze2012 - TSC-independent mTORC2 regulation
This model is described in the article:
A dynamic network model of mTOR signaling reveals TSC-independent mTORC2 regulation.
Dalle Pezze P, Sonntag AG, Thien A, Prentzell MT, Gödel M, Fischer S, Neumann-Haefelin E, Huber TB, Baumeister R, Shanley DP, Thedieck K.
Sci Signal 2012 Mar; 5(217): ra25
Abstract:
The kinase mammalian target of rapamycin (mTOR) exists in two multiprotein complexes (mTORC1 and mTORC2) and is a central regulator of growth and metabolism. Insulin activation of mTORC1, mediated by phosphoinositide 3-kinase (PI3K), Akt, and the inhibitory tuberous sclerosis complex 1/2 (TSC1-TSC2), initiates a negative feedback loop that ultimately inhibits PI3K. We present a data-driven dynamic insulin-mTOR network model that integrates the entire core network and used this model to investigate the less well understood mechanisms by which insulin regulates mTORC2. By analyzing the effects of perturbations targeting several levels within the network in silico and experimentally, we found that, in contrast to current hypotheses, the TSC1-TSC2 complex was not a direct or indirect (acting through the negative feedback loop) regulator of mTORC2. Although mTORC2 activation required active PI3K, this was not affected by the negative feedback loop. Therefore, we propose an mTORC2 activation pathway through a PI3K variant that is insensitive to the negative feedback loop that regulates mTORC1. This putative pathway predicts that mTORC2 would be refractory to Akt, which inhibits TSC1-TSC2, and, indeed, we found that mTORC2 was insensitive to constitutive Akt activation in several cell types. Our results suggest that a previously unknown network structure connects mTORC2 to its upstream cues and clarifies which molecular connectors contribute to mTORC2 activation.

Compartments: Membrane (size 1) GO:0005886; Cytoplasm (size 1) GO:0005737

Species
- IR_beta [Membrane]: symbol species_20; initial 12.1175; UniProt P06213 ; UniProt P06213 INSR
- IR_beta_pY1146 [Membrane]: symbol species_21; initial 0; UniProt P06213 ; UniProt P06213 INSR
- IR_beta_refractory [Membrane]: symbol species_15; initial 0; UniProt P06213 ; UniProt P06213 INSR
- Insulin [Membrane]: symbol species_41; initial 100; fixed; UniProt P01308 ; UniProt P01308 INS
- Amino_Acids [Cytoplasm]: symbol species_28; initial 100; fixed
- Sink [Cytoplasm]: symbol species_1; initial 0
- mTORC2 [Cytoplasm]: symbol species_5; initial 6.2175; UniProt P42345 ; UniProt P42345 MTOR
- mTORC1_pS2448 [Cytoplasm]: symbol species_2; initial 0; UniProt P42345 ; UniProt P42345 MTOR
- mTORC1 [Cytoplasm]: symbol species_11; initial 4.3225; UniProt P42345 ; UniProt P42345 MTOR
- IRS1_pS636_PI3K [Cytoplasm]: symbol species_19; initial 0; UniProt P42336 ; UniProt P35568 ; UniProt P35568 IRS1; UniProt P42336 PIK3CA
- IRS1_p_PI3K [Cytoplasm]: symbol species_7; initial 0; UniProt P42336 ; UniProt P35568 ; UniProt P42336 PIK3CA; UniProt P35568 IRS1
- mTORC2_pS2481 [Cytoplasm]: symbol species_22; initial 0; UniProt P42345 ; UniProt P42345 MTOR
- p70S6K_pT389 [Cytoplasm]: symbol species_17; initial 0; UniProt P23443 ; UniProt P23443 RPS6KB1
- IRS1_PI3K [Cytoplasm]: symbol species_42; initial 2.965; UniProt P42336 ; UniProt P35568 ; UniProt P42336 PIK3CA; UniProt P35568 IRS1
- Akt_pT308 [Cytoplasm]: symbol species_3; initial 0; UniProt P31749 ; UniProt P31749 AKT1
- TSC_clx [Cytoplasm]: symbol species_6; initial 10; UniProt Q92574 ; UniProt P49815 ; UniProt Q92574 TSC1; UniProt P49815 TSC2
- PRAS40 [Cytoplasm]: symbol species_9; initial 73.2175; UniProt Q96B36 ; UniProt Q96B36 AKT1S1
- PRAS40_pS183 [Cytoplasm]: symbol species_12; initial 0; UniProt Q96B36 ; UniProt Q96B36 AKT1S1
- PRAS40_pT246 [Cytoplasm]: symbol species_10; initial 0; UniProt Q96B36 ; UniProt Q96B36 AKT1S1
- Akt [Cytoplasm]: symbol species_27; initial 144.13; UniProt P31749 ; UniProt P31749 AKT1
- Akt_pT308_pS473 [Cytoplasm]: symbol species_4; initial 0; UniProt P31749 ; UniProt P31749 AKT1
- p70S6K [Cytoplasm]: symbol species_47; initial 127.073; UniProt P23443 ; UniProt P23443 RPS6KB1
- TSC_p_clx [Cytoplasm]: symbol species_8; initial 0; UniProt Q92574 ; UniProt P49815 ; UniProt P49815 TSC2; UniProt Q92574 TSC1
- PDK2 [Cytoplasm]: symbol species_13; initial 12.1175; UniProt P78527 PRKDC; UniProt Q13153 PAK1; UniProt Q13315 ATM; UniProt P49137 MAPKAPK2
- PDK2_p [Cytoplasm]: symbol species_14; initial 0; UniProt Q13315 ATM; UniProt P78527 PRKDC; UniProt P49137 MAPKAPK2; UniProt Q13153 PAK1
- PI3K_variant_p [Cytoplasm]: symbol species_16; initial 0; UniProt P27986 PIK3R1
- PI3K_variant [Cytoplasm]: symbol species_18; initial 2.965; UniProt P27986 PIK3R1
- PI3K [Cytoplasm]: symbol species_23; initial 2.965; fixed; UniProt P27986 PIK3R1

Reactions
1. TSC_p_clx_dephosphorylation: TSC_p_clx [Cytoplasm] => TSC_clx [Cytoplasm]
   modifier: TSC_p_clx [Cytoplasm]
   rate = compartment_2 * k1 * species_8
   with k1 = 0.00812537
2. p70S6K_T389_phosphorylation_by_mTORC1_pS2448: p70S6K [Cytoplasm] + mTORC1_pS2448 [Cytoplasm] => p70S6K_pT389 [Cytoplasm] + mTORC1_pS2448 [Cytoplasm]
   modifiers: p70S6K [Cytoplasm], mTORC1_pS2448 [Cytoplasm]
   rate = compartment_2 * k1 * species_47 * species_2
   with k1 = 0.00573896
3. p70S6K_pT389_dephosphorylation: p70S6K_pT389 [Cytoplasm] => p70S6K [Cytoplasm]
   modifier: p70S6K_pT389 [Cytoplasm]
   rate = compartment_2 * k1 * species_17
   with k1 = 0.00528455
4. IRS1_S636_phosphorylation_by_p70S6K_pT389: IRS1_PI3K [Cytoplasm] + p70S6K_pT389 [Cytoplasm] => IRS1_pS636_PI3K [Cytoplasm] + p70S6K_pT389 [Cytoplasm]
   modifiers: IRS1_PI3K [Cytoplasm], p70S6K_pT389 [Cytoplasm]
   rate = compartment_2 * k1 * species_42 * species_17
   with k1 = 1
5. IRS1_PI3K_phosphorylation_by_IR_beta_pY1146: IRS1_PI3K [Cytoplasm] + IR_beta_pY1146 [Membrane] => IRS1_p_PI3K [Cytoplasm] + IR_beta_pY1146 [Membrane]
   modifiers: IRS1_PI3K [Cytoplasm], IR_beta_pY1146 [Membrane]
   rate = k1 * species_42 * species_21
   with k1 = 0.134664
6. Akt_T308_phosphorylation_by_IRS1_phos_PI3K: Akt [Cytoplasm] + IRS1_p_PI3K [Cytoplasm] => Akt_pT308 [Cytoplasm] + IRS1_p_PI3K [Cytoplasm]
   modifiers: Akt [Cytoplasm], IRS1_p_PI3K [Cytoplasm]
   rate = compartment_2 * k1 * species_27 * species_7
   with k1 = 0.699505
7. Akt_pT308_S473_phosphorylation_by_mTORC2_pS2481: Akt_pT308 [Cytoplasm] + mTORC2_pS2481 [Cytoplasm] => Akt_pT308_pS473 [Cytoplasm] + mTORC2_pS2481 [Cytoplasm]
   modifiers: Akt_pT308 [Cytoplasm], mTORC2_pS2481 [Cytoplasm]
   rate = compartment_2 * k1 * species_3 * species_22
   with k1 = 4.50769
8. TSC_clx_phosphorylation_by_Akt_pT308: TSC_clx [Cytoplasm] + Akt_pT308 [Cytoplasm] => TSC_p_clx [Cytoplasm] + Akt_pT308 [Cytoplasm]
   modifiers: TSC_clx [Cytoplasm], Akt_pT308 [Cytoplasm]
   rate = compartment_2 * k1 * species_6 * species_3
   with k1 = 0.00627315
9. mTORC1_S2448_activation_by_Amino_Acids: mTORC1 [Cytoplasm] + Amino_Acids [Cytoplasm] => mTORC1_pS2448 [Cytoplasm]
   modifiers: mTORC1 [Cytoplasm], Amino_Acids [Cytoplasm]
   rate = compartment_2 * k1 * species_11 * species_28
   with k1 = 0.0513784
10. IR_beta_Y1146_phosphorylation: IR_beta [Membrane] + Insulin [Membrane] => IR_beta_pY1146 [Membrane]
   modifiers: IR_beta [Membrane], Insulin [Membrane]
   rate = compartment_1 * k1 * species_20 * species_41
   with k1 = 0.0253763
11. IRS1_p_pi3K_phosphorylation_by_p70S6K_pT389: IRS1_p_PI3K [Cytoplasm] + p70S6K_pT389 [Cytoplasm] => IRS1_pS636_PI3K [Cytoplasm] + p70S6K_pT389 [Cytoplasm]
   modifiers: IRS1_p_PI3K [Cytoplasm], p70S6K_pT389 [Cytoplasm]
   rate = compartment_2 * k1 * species_7 * species_17
   with k1 = 0.0001
12. IRS1_pS636_degradation: IRS1_pS636_PI3K [Cytoplasm] => Sink [Cytoplasm]
   modifier: IRS1_pS636_PI3K [Cytoplasm]
   rate = compartment_2 * k1 * species_19
   with k1 = 0.000100001
13. IRS1_p_PI3K_dephosphorylation: IRS1_p_PI3K [Cytoplasm] => IRS1_PI3K [Cytoplasm]
   modifier: IRS1_p_PI3K [Cytoplasm]
   rate = compartment_2 * k1 * species_7
   with k1 = 0.00328283
14. Akt_pT308_pS473_dephosphorylation: Akt_pT308_pS473 [Cytoplasm] => Akt_pT308 [Cytoplasm]
   modifier: Akt_pT308_pS473 [Cytoplasm]
   rate = compartment_2 * k1 * species_4
   with k1 = 7.52842
15. Akt_pT308_dephosphorylation: Akt_pT308 [Cytoplasm] => Akt [Cytoplasm]
   modifier: Akt_pT308 [Cytoplasm]
   rate = compartment_2 * k1 * species_3
   with k1 = 4.0739
16. mTORC2_pS2481_dephosphorylation: mTORC2_pS2481 [Cytoplasm] => mTORC2 [Cytoplasm]
   modifier: mTORC2_pS2481 [Cytoplasm]
   rate = compartment_2 * k1 * species_22
   with k1 = 0.0255714
17. IR_beta_pY1146_dephosphorylation: IR_beta_pY1146 [Membrane] => IR_beta_refractory [Membrane]
   modifier: IR_beta_pY1146 [Membrane]
   rate = compartment_1 * k1 * species_21
   with k1 = 0.149328
18. TSC_clx_phosphorylation_by_Akt_pT308_pS473: TSC_clx [Cytoplasm] + Akt_pT308_pS473 [Cytoplasm] => TSC_p_clx [Cytoplasm] + Akt_pT308_pS473 [Cytoplasm]
   modifiers: TSC_clx [Cytoplasm], Akt_pT308_pS473 [Cytoplasm]
   rate = compartment_2 * k1 * species_6 * species_4
   with k1 = 0.000100039
19. IRS1_synthesis: Sink [Cytoplasm] => IRS1_PI3K [Cytoplasm]
   modifier: Sink [Cytoplasm]
   rate = compartment_2 * k1 * species_1
   with k1 = 0.0999968
20. IR_beta_ready: IR_beta_refractory [Membrane] => IR_beta [Membrane]
   modifier: IR_beta_refractory [Membrane]
   rate = compartment_1 * k1 * species_15
   with k1 = 0.0309731
21. PRAS40_T246_phosphorylation_by_Akt_pT308_pS473: PRAS40 [Cytoplasm] + Akt_pT308_pS473 [Cytoplasm] => PRAS40_pT246 [Cytoplasm] + Akt_pT308_pS473 [Cytoplasm]
   modifiers: PRAS40 [Cytoplasm], Akt_pT308_pS473 [Cytoplasm]
   rate = compartment_2 * k1 * species_9 * species_4
   with k1 = 0.000100001
22. mTORC1_pS2448_dephosphorylation_by_TSC_clx: mTORC1_pS2448 [Cytoplasm] + TSC_clx [Cytoplasm] => mTORC1 [Cytoplasm] + TSC_clx [Cytoplasm]
   modifiers: mTORC1_pS2448 [Cytoplasm], TSC_clx [Cytoplasm]
   rate = compartment_2 * k1 * species_2 * species_6
   with k1 = 0.999989
23. PRAS40_T246_phosphorylation_by_Akt_pT308: PRAS40 [Cytoplasm] + Akt_pT308 [Cytoplasm] => PRAS40_pT246 [Cytoplasm] + Akt_pT308 [Cytoplasm]
   modifiers: PRAS40 [Cytoplasm], Akt_pT308 [Cytoplasm]
   rate = compartment_2 * k1 * species_9 * species_3
   with k1 = 0.0239178
24. PRAS40_pT246_dephosphorylation: PRAS40_pT246 [Cytoplasm] => PRAS40 [Cytoplasm]
   modifier: PRAS40_pT246 [Cytoplasm]
   rate = compartment_2 * k1 * species_10
   with k1 = 0.999991
25. PRAS40_pS183_dephosphorylation: PRAS40_pS183 [Cytoplasm] => PRAS40 [Cytoplasm]
   modifier: PRAS40_pS183 [Cytoplasm]
   rate = compartment_2 * k1 * species_12
   with k1 = 0.403706
26. PRAS40_S183_phosphorylation_by_mTORC1_pS2448: PRAS40 [Cytoplasm] + mTORC1_pS2448 [Cytoplasm] => PRAS40_pS183 [Cytoplasm] + mTORC1_pS2448 [Cytoplasm]
   modifiers: PRAS40 [Cytoplasm], mTORC1_pS2448 [Cytoplasm]
   rate = compartment_2 * k1 * species_9 * species_2
   with k1 = 0.073093
27. mTORC2_S2481_phosphorylation_by_PI3K_variant_p: mTORC2 [Cytoplasm] + PI3K_variant_p [Cytoplasm] => mTORC2_pS2481 [Cytoplasm] + PI3K_variant_p [Cytoplasm]
   modifiers: mTORC2 [Cytoplasm], PI3K_variant_p [Cytoplasm]
   rate = compartment_2 * k1 * species_5 * species_16
   with k1 = 0.0318902
28. Akt_pT308_S473_phosphorylation_by_PDK2: Akt_pT308 [Cytoplasm] + PDK2_p [Cytoplasm] => Akt_pT308_pS473 [Cytoplasm] + PDK2_p [Cytoplasm]
   modifiers: Akt_pT308 [Cytoplasm], PDK2_p [Cytoplasm]
   rate = compartment_2 * k1 * species_3 * species_14
   with k1 = 5.90372
29. PDK2_p_dephosphorylation: PDK2_p [Cytoplasm] => PDK2 [Cytoplasm]
   modifier: PDK2_p [Cytoplasm]
   rate = compartment_2 * k1 * species_14
   with k1 = 1
30. PDK2_phosphorylation: PDK2 [Cytoplasm] + IR_beta_pY1146 [Membrane] => PDK2_p [Cytoplasm] + IR_beta_pY1146 [Membrane]
   modifiers: PDK2 [Cytoplasm], IR_beta_pY1146 [Membrane]
   rate = k1 * species_13 * species_21
   with k1 = 0.1
31. PI3K_variant_phosphorylation_by_IR_beta_pY1146: PI3K_variant [Cytoplasm] + IR_beta_pY1146 [Membrane] => PI3K_variant_p [Cytoplasm] + IR_beta_pY1146 [Membrane]
   modifiers: PI3K_variant [Cytoplasm], IR_beta_pY1146 [Membrane]
   rate = k1 * species_18 * species_21
   with k1 = 0.999985
32. PI3K_variant_p_dephosphorylation: PI3K_variant_p [Cytoplasm] => PI3K_variant [Cytoplasm]
   modifier: PI3K_variant_p [Cytoplasm]
   rate = compartment_2 * k1 * species_16
   with k1 = 0.000232165

Initial assignments
- species_42 = species_23
- species_18 = species_23